4'-Methoxyflavanone
KEGG compound C19895

[Properties]
- Formula: C16H14O3
- Exact mass: 254.0943
- Mol weight: 254.2806

[Reactions]
- S-Adenosyl-L-methionine + 4'-Hydroxyflavanone <=> S-Adenosyl-L-homocysteine + 4'-Methoxyflavanone (R09792, EC 2.1.1.231)

[Comment]
- Generic compound in reaction hierarchy

[Cross-references]
- PubChem: 135626361
- ChEBI: 63329
